Regulon: HrcA regulon
Organism: Streptococcus mitis B6
Source: RegPrecise 3
Regulator type: Transcription factor
Regulation mode: repressor
Size: 4 genes in 2 operons
Method: comparative genomics reconstruction; positions are relative to the first gene's start codon
Biological process: Heat shock response
Effector: Heat shock
Regulator family: HrcA
Regulator locus tag: smi_0353
Regulog: HrcA - Streptococcaceae

Regulated operons:
Operon hrcA-grpE
  Sites: TTAGCACTCTTGATGAAAGAGTGCTAA at -136 (score 7.5); TTAGCACTTGAGTGCATCGAGTGCTAA at -53 (score 6.5)
  hrcA (smi_0353): Heat shock response transcriptional regulator HrcA, HrcA family
  grpE (smi_0354): Heat shock protein GrpE
Operon groS-groL
  Site: TTAGCACTCATCTATAAAGAGTGCTAA at -57 (score 7.7)
  groS (smi_0481): Heat shock protein 60 family co-chaperone GroES
  groL (smi_0482): Heat shock protein 60 family chaperone GroEL
